Pathway: 5,6,7,8-tetrahydromethanopterin biosynthesis
Organism: Korarchaeum cryptofilum (strain OPF8)

Class: Cofactor biosynthesis

Member: GTP cyclohydrolase MptA, gene mptA (Kcr_0832), UniProt B1L550, EC 3.5.4.39
  GTP + H2O = 7,8-dihydroneopterin 2',3'-cyclic phosphate + formate + diphosphate + H(+) [RHEA:25860]
  Cofactors: Fe(2+)
  Evidence for the pathway: by sequence model
